# Corticoliberin (gene CRH, UniProt P06850, HMDBP12758); also called Corticotropin-releasing factor, Corticotropin-releasing hormone, CRF

Organism: Homo sapiens
Specific function: Hormone regulating the release of corticotropin from pituitary gland (By similarity). Induces NLRP6 in intestinal epithelial cells, hence may influence gut microbiota profile (By similarity).
Domains: CRF (PF00473)

## Pathways
Alcoholism (map05034); cAMP signaling pathway (map04024); Cushing syndrome (map04934); Long-term depression (map04730); Neuroactive ligand-receptor interaction (map04080)

## Gene Ontology
Biological process: response to drug; response to ethanol; positive regulation of cell death; positive regulation of cell proliferation; synaptic transmission; learning or memory; inflammatory response; steroid metabolic process; positive regulation of gene expression; response to corticosterone stimulus; cellular response to dexamethasone stimulus; response to estrogen stimulus; signal transduction; female pregnancy; response to pain; hypothalamus development; G-protein coupled receptor signaling pathway; positive regulation of protein phosphorylation; negative regulation of inflammatory response to antigenic stimulus; negative regulation of epinephrine secretion; negative regulation of gene expression; parturition; negative regulation of norepinephrine secretion; positive regulation of insulin secretion involved in cellular response to glucose stimulus; associative learning; long-term synaptic potentiation; diterpenoid metabolic process; response to ether; synaptic transmission, dopaminergic; positive regulation of calcium ion import; positive regulation of corticotropin secretion; cellular response to cocaine; hormone-mediated apoptotic signaling pathway; ion homeostasis; negative regulation of cell death; negative regulation of circadian sleep/wake cycle, REM sleep; negative regulation of glucagon secretion; negative regulation of luteinizing hormone secretion; negative regulation of systemic arterial blood pressure; positive regulation of behavioral fear response; positive regulation of cAMP-mediated signaling; positive regulation of circadian sleep/wake cycle, wakefulness; positive regulation of corticosterone secretion; positive regulation of cortisol secretion; positive regulation of digestive system process; regulation of NMDA receptor activity; regulation of serotonin secretion; response to immobilization stress
Cellular component: cytoplasm; extracellular space; extracellular region; perikaryon; synapse; varicosity
Molecular function: receptor binding; hormone activity; neuropeptide hormone activity; corticotropin-releasing hormone activity; corticotropin-releasing hormone receptor 1 binding; corticotropin-releasing hormone receptor 2 binding

## References
PMID 15489334, PMID 16303743, PMID 6605851, PMID 2783917, PMID 3262120, PMID 8386360, PMID 18801728, PMID 23593457